# Indoxacarb (JAN)
KEGG drug D06316

Properties:
  Formula: C22H17ClF3N3O7
  Exact mass: 527.0707
  Mol weight: 527.83

Efficacy:
  Pesticide

Comment:
  Oxadiazine derivative
  Same as: C18569

Cross-references:
  CAS: 173584-44-6
  PubChem: 47207973
  ChEBI: 38630
  LigandBox: D06316
  J-GLOBAL: J1.022.002E
